MNXR201939: reaction in the MetaNetX namespace

Reaction: CTP [side 1] + dUTP [side 2] = CTP [side 2] + dUTP [side 1]
Mass and charge balanced. Transport between compartments.

The same reaction in each source database:
- Rhea 73591: dUTP(in) + CTP(out) = dUTP(out) + CTP(in)
